A KEGG ortholog group

[Functional classification]
KEGG Orthology (KO) > Brite Hierarchies > Protein families: signaling and cellular processes > Transporters
KEGG Orthology (KO) > Brite Hierarchies > Protein families: signaling and cellular processes > Cell adhesion molecules
Transporters > Other transporters > Accessory factors involved in transport
Cell adhesion molecules > Immunoglobulin superfamily > Other

This ortholog is embigin.
KEGG ortholog K28348
Symbol: EMB, GP70

[Genes in model organisms]
Homo sapiens (human): EMB
Mus musculus (house mouse): Emb
Rattus norvegicus (rat): Emb
Danio rerio (zebrafish): emb

[Cross-references]
GO: 0098632
TC: 8.A.23.1.2 8.A.23.1.67

[References]
Xu B et al. Embigin facilitates monocarboxylate transporter 1 localization to the plasma membrane and transition to a decoupling state. Cell Rep 40:111343 (2022) PMID:36103816
Wilson MC et al. Studies on the DIDS-binding site of monocarboxylate transporter 1 suggest a homology model of the open conformation and a plausible translocation cycle. J Biol Chem 284:20011-21 (2009) PMID:19473976
